Pathway figure: Nur77 in glucose metabolism
Paper: Controversy and multiple roles of the solitary nucleus receptor Nur77 in disease and physiology. Yanteng Wang, et al. FASEB J. 2025 Mar 13;39(6). PMC11904867, F2
Automatic matches of the figure's words to Homo sapiens gene names (unchecked): PIR, FBP1, ENO3, PKM, PGAM2, ENO1, MTOR

Caption: Nur77 in glucose metabolism. In the liver, Nur77 overexpression induces the expression of genes associated with gluconeogenesis in mice, such as fructose diphosphatase 1 (FBP1) and enolase‐3 (Eno3), thereby stimulating glucose production in vivo and in vitro and raising blood sugar levels. In addition, the first and rate‐limiting step of gluconeogenesis is catalyzed by phosphoenolpyruvate carboxykinase (PEPCK1); Nur77 enhances gluconeogenesis by modulating p300 activity and preventing Ubc9‐PEPCK1 interactions, which attenuate ubiquitination and maintain PEPCK1 stability—especially during energy restriction. In skeletal muscle, Nur77 is involved in the expression of glycolytic genes, including glucose transporter 4 (GLUT4), phosphofructokinase (PFK), and phosphoglycerate mutase 2 (PGAM2). Nur77 also activates the sympathetic nervous system during acute stress, thereby promoting gluconeogenesis. In islet β cells, Nur77 may enhance insulin sensitivity by activating the p‐insulin receptor β (IRβ)/p‐insulin receptor substrate (IRS)/Akt/GLUT4 pathway and regulating autophagy. Overexpression of Nur77 induces β cell proliferation and enhances mitochondrial respiration, which promotes insulin secretion; it also increases the expression of the glycolytic gene Eno3. In the immune system, Nur77 participates in the activation of glycolytic and TCA cycle enzymes, thereby driving cellular energy production and activating the Akt/mTOR axis, which leads to a decrease in Treg differentiation. Transcriptional activation of glycolysis preferentially promotes Th17 differentiation rather than Treg via a hypoxia‐inducible factor 1α (HIF1α)‐dependent mechanism. In tumor cells, Nur77 binds to response elements on the promoter of the WAP four‐disulfide core domain 21 pseudogene (WFDC21P) to induce its transcription. WFDC21P inhibits liver cancer cell glycolysis through simultaneous interaction with phosphofructokinase (PFK) and the pyruvate kinase M2 isoform (PKM2), a key glycolytic enzyme. Moreover, Nur77 interacts with PEPCK1 to promote gluconeogenesis in hepatocellular carcinoma by reducing the SUMOylation and ubiquitination of PEPCK1, thereby effectively inhibiting glycolysis in hepatocellular carcinoma
